Pathway: AMP biosynthesis via de novo pathway
Organism: Hydrogenovibrio crunogenus (strain DSM 25203 / XCL-2) (Thiomicrospira crunogena)

Class: Purine metabolism

Sub-pathway: AMP from IMP
Step 1 of 2: Adenylosuccinate synthetase, gene purA (Tcr_1094), UniProt Q31GN4, EC 6.3.4.4
  IMP + L-aspartate + GTP = N(6)-(1,2-dicarboxyethyl)-AMP + GDP + phosphate + 2 H(+) [RHEA:15753]
  Cofactors: Mg(2+)
  Location: Cytoplasm
  Evidence for the pathway: by sequence model
